Organism: Streptococcus pneumoniae TIGR4
Source: RegPrecise 3
Regulator type: Transcription factor
Regulation mode: repressor
Size: 7 genes in 2 operons
Method: comparative genomics reconstruction; positions are relative to the first gene's start codon

Regulated operons:
- nrdD-SDEG_2077-SAG2083-nrdG. Sites: AATCAATATCTTGTGT at -116 (score 5.4); ACACAAGATATTGATT at -75 (score 5.6). Genes: nrdD (SP_0202): Ribonucleotide reductase of class III (anaerobic), large subunit (EC 1.17.4.2); SDEG_2077 (SP_0203): Conserved hypothetical protein; SAG2083 (SP_0204): Predicted acetyltransferase (EC 2.3.1.-); nrdG (SP_0205): Ribonucleotide reductase of class III (anaerobic), activating protein (EC 1.97.1.4).
- ndrH-nrdE-nrdF. Sites: ACACAGGATATAGTTT at -188 (score 4.8); ACACTATATATTGTGT at -126 (score 5.9). Genes: ndrH (SP_1178): Glutaredoxin-like protein NrdH; nrdE (SP_1179): Ribonucleotide reductase of class Ib (aerobic), alpha subunit (EC 1.17.4.1); nrdF (SP_1180): Ribonucleotide reductase of class Ib (aerobic), beta subunit (EC 1.17.4.1).

Regulon: NrdR regulon
Biological process: Deoxyribonucleotide biosynthesis
Effector: Deoxyribonucleotides
Regulator family: NrdR
Regulator locus tag: SP_1713
Regulog: NrdR - Streptococcaceae
